Pathway: malonyl-CoA biosynthesis
Organism: Nostoc sp. (strain PCC 7120 / SAG 25.82 / UTEX 2576)

Class: Lipid metabolism

Sub-pathway: malonyl-CoA from acetyl-CoA
Step 1 of 1: Acetyl-coenzyme A carboxylase carboxyl transferase subunit alpha, gene accA (alr5285), UniProt Q8YLL3, EC 2.1.3.15
  N(6)-carboxybiotinyl-L-lysyl-[protein] + acetyl-CoA = N(6)-biotinyl-L-lysyl-[protein] + malonyl-CoA [RHEA:54728]
  Location: Cytoplasm
  Evidence for the pathway: by sequence model
Step 1 of 1: Biotin carboxylase, gene accC (alr0939), UniProt Q06862, EC 6.3.4.14
  N(6)-biotinyl-L-lysyl-[protein] + hydrogencarbonate + ATP = N(6)-carboxybiotinyl-L-lysyl-[protein] + ADP + phosphate + H(+) [RHEA:13501]
  Cofactors: Mg(2+), Mn(2+)
  Evidence for the pathway: by similarity
Step 1 of 1: Acetyl-coenzyme A carboxylase carboxyl transferase subunit beta, gene accD (all2364), UniProt Q8YUI2, EC 2.1.3.15
  N(6)-carboxybiotinyl-L-lysyl-[protein] + acetyl-CoA = N(6)-biotinyl-L-lysyl-[protein] + malonyl-CoA [RHEA:54728]
  Cofactors: Zn(2+)
  Location: Cytoplasm
  Function: Component of the acetyl coenzyme A carboxylase (ACC) complex. Biotin carboxylase (BC) catalyzes the carboxylation of biotin on its carrier protein (BCCP) and then the CO(2) group is transferred by the transcarboxylase to acetyl-CoA to form malonyl-CoA.
  Evidence for the pathway: by sequence model
